# Hym1p/Kic1p/Sog2p complex
Organism: Saccharomyces cerevisiae S288C
Source: CYC2008 curated catalogue

Subunits:
- HYM1
- KIC1
- SOG2

Method: Two-hybrid,Affinity Capture-Western
References: PMID 12972564